Cytidine deaminase (CDA, UniProt P32320)

Organism: Homo sapiens
Cofactors: FAD
EC: 3.5.4.5

Function
This enzyme scavenge exogenous and endogenous cytidine and 2'-deoxycytidine for UMP synthesis.

Reactions catalysed
Deoxycytidine + Water => Deoxyuridine + Ammonia
Capecitabine + Water => 5'-Deoxy-5-fluorouridine + Meprobamate
5'-Deoxy-5-fluorocytidine + Water => 5'-Deoxy-5-fluorouridine + Ammonia